Bora (MGI:MGI:1924994)
GO-CAM causal activity model. Organism: Mus musculus.

Other statements:
- Bora (located in meiotic spindle (part of secondary oocyte; existence starts and ends during meiosis II)) [PMID 23610072]